Pathway: coenzyme A biosynthesis
Organism: Thermoplasma volcanium (strain ATCC 51530 / DSM 4299 / JCM 9571 / NBRC 15438 / GSS1)

Class: Cofactor biosynthesis

Member: GTP-dependent dephospho-CoA kinase, gene TV0483, UniProt Q97BH2, EC 2.7.1.237
  3'-dephospho-CoA + GTP = GDP + CoA + H(+) [RHEA:61156]
  Function: Catalyzes the GTP-dependent phosphorylation of the 3'-hydroxyl group of dephosphocoenzyme A to form coenzyme A (CoA).
  Evidence for the pathway: by sequence model
Member: Bifunctional phosphopantetheine adenylyltransferase/NTP phosphatase, gene coaD (TV0405), UniProt Q97BQ0, EC 2.7.7.3, 3.6.1.73
  (R)-4'-phosphopantetheine + ATP + H(+) = 3'-dephospho-CoA + diphosphate [RHEA:19801]
  XTP + H2O = XDP + phosphate + H(+) [RHEA:28406]
  ITP + H2O = IDP + phosphate + H(+) [RHEA:28330]
  Cofactors: Mg(2+), Mn(2+)
  Location: Cytoplasm
